# modifier of mdg4
KEGG ortholog K28003
Symbol: mod(mdg4)

Genes in model organisms:
  Drosophila melanogaster (fruit fly): mod(mdg4)
